Khdc3 (MGI:MGI:1914241)
GO-CAM causal activity model. Organism: Mus musculus.

Annotated activities:
- Khdc3 acts causally upstream of or within mitotic spindle assembly (occurs in 2-cell stage embryo) [mutant phenotype: PMID 19376971]
- Khdc3 acts causally upstream of or within protein phosphorylation (occurs in 2-cell stage embryo) [mutant phenotype: PMID 19376971]
- Khdc3 acts causally upstream of or within mitotic spindle assembly checkpoint signaling (occurs in 2-cell stage embryo) [mutant phenotype: PMID 19376971]
- Khdc3 has protein binding; input Nlrp5 [physical interaction: PMID 18057100, PMID 18804437]
- Khdc3 has protein binding; input Nlrp9b [physical interaction: PMID 32413845]
- Khdc3 has protein binding; input Nlrp5; occurs in egg cell [physical interaction: PMID 18057100]
Other statements:
- Khdc3 (located in apical cortex (part of 2-cell stage embryo)) [direct assay: PMID 18057100]
- Khdc3 (located in apical cortex (part of egg cell)) [direct assay: PMID 18057100]
- Khdc3 (located in apical cortex (part of oocyte)) [direct assay: PMID 18057100]
- Khdc3 (located in cell cortex (part of animal zygote)) [direct assay: PMID 19376971]
- Khdc3 (located in cell cortex) [direct assay: PMID 18804437]
- Khdc3 (part of protein-containing complex) [direct assay: PMID 18804437]
- Khdc3 (part of subcortical maternal complex) [direct assay: PMID 32413845]